Reaction: NADH + H+ + 2-Methyl-5-hydroxy-1,4-naphthoquinone <-> NAD+ + 2-Methyl-5-hydroxy-hydronaphthoquinone (SABIO-RK)

Enterococcus faecalis: NADH peroxidase (EC 1.11.1.1), npr (P37062). Source: Quinone reductase reaction catalyzed by Streptococcus faecalis NADH peroxidase (PMID 7756294).
  H+ + NADH + 2-Methyl-5-hydroxy-1,4-naphthoquinone => NAD+ + 2-Methyl-5-hydroxy-hydronaphthoquinone; rate law Michaelis-Menten; pH 7.5, 25 °C; Km(2-Methyl-5-hydroxy-1,4-naphthoquinone) 2.5e-05 ± 7e-06 M, kcat/Km(2-Methyl-5-hydroxy-1,4-naphthoquinone) 1e+05 ± 1e+04 M^-1 s^-1, kcat 2.5 ± 0.3 s^-1